Type: synthetic organic

Targets:
microtubule affinity regulating kinase 3 [MARK3] (inhibitor, inhibition; pIC50 8.7; human; PMID 32082974)
microtubule affinity regulating kinase 4 [MARK4] (inhibitor, inhibition; pIC50 8.7; human; PMID 32082974)

Ligand: PCC0208017